Reaction: H2O + Carbon monoxide + Ubiquinone-1 <-> CO2 + Ubiquinol (SABIO-RK)
MetaNetX Reaction: MNXR172918

Also curated for: Oligotropha carboxidovorans EC 1.2.5.3 aerobic carbon monoxide dehydrogenase (PMID 21275368).